Organism: Homo sapiens
Source: UniProt tissue, tissue

Members (3):
CARM1, PTK6, SOX7

Category: Prostate adenocarcinomas